Automatic matches of the figure's words to Homo sapiens gene names (unchecked): CITED2, BNIP3, NRF1
Automatic matches of the figure's words to Mus musculus gene names (unchecked): Cited2, Bnip3, Nrf1

Caption: In addition to conventional cell cycle regulatory target genes, E2fs have been reported to interact functionally with other transcription factors, such as Foxos, hypoxia-inducible factor 1α (HIF-1α), nuclear factor κB (NFκB), nuclear respiratory factor 1 (NRF1) and peroxisome proliferator-activated receptor γ (PPARγ), to modulate effects on autophagy, metabolism, mitochondrial mass and the redox response of cells. These activities are distinct from its role in regulating pro-apoptotic genes, but may indirectly impinge upon the viability of cells by determining the overall levels of nutrients, ATP, NAD+ and reactive oxygen species (ROS). For example, E2F1 cooperates with HIF to induce BNIP3 expression, which promotes mitochondrial autophagy in response to hypoxia, thereby limiting ROS and necrosis. E2F1 has also been shown to regulate the expression of other autophagy regulators, such as ATG1 and ATG8 (REF. ). E2F1 modulates cellular ROS levels through inhibition of NFκB activity mediated by direct protein–protein interactions between E2F1 and the NFκB subunit RELA (REF. ). Multiple feedback loops operate at the transcriptional level, with NFκB feeding back to induce HIF, and E2Fs regulating Foxo expression, which in turn negatively modulates HIF activity through induction of the transcriptional co-activator CITED2 (REF. ). Upstream of HIF and Foxos, the SIRT1 deacetylase counters the activity of p300 and is dependent on available NAD+ for its ability to activate Foxos, its ability to promote RB turnover and its downstream interaction with and activation of peroxisome proliferator-activated receptor γ, coactivator 1α (PGC-1α),.
Paper: The role of the RB tumour suppressor pathway in oxidative stress responses in the haematopoietic system. Kay F. Macleod. Nat Rev Cancer. ;8(10):769-781. PMC2989879, F3
Pathway figure: The RB tumour suppressor pathway in oxidative stress responses in the haematopoietic system
